Organism: Talaromyces stipitatus (strain ATCC 10500 / CBS 375.48 / QM 6759 / NRRL 1006) (Penicillium stipitatum)

Sub-pathway: protein N(6)-(lipoyl)lysine from octanoyl-[acyl-carrier-protein]
Step 2 of 2: Lipoyl synthase, mitochondrial, gene TSTA_101110, UniProt B8MLU5, EC 2.8.1.8
  [[Fe-S] cluster scaffold protein carrying a second [4Fe-4S](2+) cluster] + N(6)-octanoyl-L-lysyl-[protein] + 2 oxidized [2Fe-2S]-[ferredoxin] + 2 S-adenosyl-L-methionine + 4 H(+) = [[Fe-S] cluster scaffold protein] + N(6)-[(R)-dihydrolipoyl]-L-lysyl-[protein] + 4 Fe(3+) + 2 hydrogen sulfide + 2 5'-deoxyadenosine + 2 L-methionine + 2 reduced [2Fe-2S]-[ferredoxin] [RHEA:16585]
  Cofactors: [4Fe-4S] cluster
  Location: Mitochondrion
  Function: Catalyzes the radical-mediated insertion of two sulfur atoms into the C-6 and C-8 positions of the octanoyl moiety bound to the lipoyl domains of lipoate-dependent enzymes, thereby converting the octanoylated domains into lipoylated derivatives.
  Evidence for the pathway: by sequence model

Pathway: protein lipoylation via endogenous pathway (protein modification) in Talaromyces stipitatus (strain ATCC 10500 / CBS 375.48 / QM 6759 / NRRL 1006) (Penicillium stipitatum).
